Drug target identification using network analysis in Sini decoction
Drug target identification using network analysis: Taking active components in Sini decoction as an example. Si Chen, et al. Sci Rep. 2016;6:24245. PMC4837341, F4

The active components, target proteins, pathway proteins and metabolites are represented by the red circles, blue hexagons, green round rectangles, and yellow diamonds, respectively. GATM represented by a purple round rectangle is both target protein and pathway protein. The interactions between active components and proteins, between proteins and proteins and between proteins and metabolites are linked by edges, respectively.

Automatic matches of the figure's words to Homo sapiens gene names (unchecked): GLDC, GCK, LPCAT4, FADS2, MIOX, DAO, PEMT, PGM1, CDIPT, CAD, PISD, PLA2G10, ASPA, ASNS, PLA2G3, ALDOA, AGXT
Automatic matches of the figure's words to Mus musculus gene names (unchecked): Gldc, Gck, Lpcat4, Fads2, Miox, Dao, Pemt, Pgm1, Cdipt, Cad, Pisd, Pla2g10, Aspa, Asns, Pla2g3, Aldoa, Agxt
